# SLC5A5
Organism: Homo sapiens
Protein name: Sodium/iodide cotransporter

Ligands in cell-cell communication lists:
Sodium: listed by MEBOCOST; metabolite transporter
Urea: listed by MEBOCOST; metabolite transporter